Glutamine--fructose-6-phosphate aminotransferase [isomerizing] 1 (gene GFPT1, UniProt Q06210, HMDBP00216, locus 2p13); also called D-fructose-6-phosphate amidotransferase 1, GFAT 1, GFAT1, Glutamine:fructose 6 phosphate amidotransferase 1, Hexosephosphate aminotransferase 1, Glutamine:fructose-6-phosphate amidotransferase 1

Organism: Homo sapiens
Type: enzyme
EC: 2.6.1.16
General function: Involved in metabolic process
Specific function: Controls the flux of glucose into the hexosamine pathway. Most likely involved in regulating the availability of precursors for N- and O-linked glycosylation of proteins.
Domains: GATase_2 (PF00310), SIS (PF01380)

Reactions
reaction R00768 (experimental data)

Pathways
2-Hydroxyglutric Aciduria (D And L Form) (SMP00136); 4-Hydroxybutyric Aciduria/Succinic Semialdehyde Dehydrogenase Deficiency (SMP00243); Alanine, aspartate and glutamate metabolism (map00250); Amino sugar and nucleotide sugar metabolism (map00520); Amino Sugar Metabolism (SMP00045); G(M2)-Gangliosidosis: Variant B, Tay-sachs disease (SMP00534); Glutamate Metabolism (SMP00072); Homocarnosinosis (SMP00385); Hyperinsulinism-Hyperammonemia Syndrome (SMP00339); Salla Disease/Infantile Sialic Acid Storage Disease (SMP00240); Sialuria or French Type Sialuria (SMP00216); Succinic semialdehyde dehydrogenase deficiency (SMP00567); Tay-Sachs Disease (SMP00390); UDP-N-acetyl-alpha-D-glucosamine biosynthesis

Associated metabolites
Fructose 6-phosphate; Glucosamine 6-phosphate; L-Glutamine; L-Glutamic acid; Famotidine

Gene Ontology
Biological process: UDP-N-acetylglucosamine biosynthetic process; cellular response to insulin stimulus; energy reserve metabolic process; protein homotetramerization; activation of signaling protein activity involved in unfolded protein response; response to sucrose stimulus; dolichol-linked oligosaccharide biosynthetic process; post-translational protein modification; protein N-linked glycosylation via asparagine; glutamine metabolic process; carbohydrate biosynthetic process; negative regulation of glycogen biosynthetic process; fructose 6-phosphate metabolic process; glucosamine biosynthetic process
Cellular component: cytosol
Component: cytoplasm; cell; intracellular part; cell part; intracellular
Function: catalytic activity; transferase activity, transferring nitrogenous groups; transferase activity; carbohydrate binding; sugar binding; transaminase activity; binding; glutamine-fructose-6-phosphate transaminase (isomerizing) activity
Molecular function: amino acid binding; carbohydrate binding; glutamine-fructose-6-phosphate transaminase (isomerizing) activity
Process: physiological process; macromolecule metabolism; metabolism; metabolic process; carbohydrate biosynthetic process; carbohydrate metabolism; primary metabolic process; carbohydrate metabolic process; macromolecule biosynthesis; carbohydrate biosynthesis

References
PMID 15815621, PMID 15489334, PMID 18669648, PMID 19690332, PMID 19369195, PMID 17081983, PMID 19413330, PMID 16964243, PMID 1460020, PMID 11679416, PMID 18318008